Janus kinase (JAK)/signal transducer and activators of transcription (STAT) pathway of cytokine action
To See or Not to See: A Systematic Review of the Importance of Human Ocular Surface Cytokine Biosignatures in Ocular Allergy. Esrin Aydin, et al. Cells. 2019 Jun;8(6):620. PMC6627738, F1

Janus kinase (JAK)/signal transducer and activators of transcription (STAT) pathway of cytokine action. Cytokines bind to receptors embedded in the cell surface, triggering the activation of one or more JAKs. The JAK then phosphorylates the receptors, and when the STATs bind, they are phosphorylated by receptors. Once the STAT is phosphorylated, it acts on the transcription and translation of DNA within the nucleus to regulate gene expression. The cell will then induce a signalling pathway, upregulate or downregulate more cytokines, or activate other cell types [,].

Automatic matches of the figure's words to Homo sapiens gene names (unchecked): TYK2, STAT1, JAK3, STAT2, STAT3, JAK1, JAK2, STAT5A, STAT4, STAT6, STAT5B
